Pathway figure: Pathways that regulate aging
Paper: Aging as an Event of Proteostasis Collapse. Rebecca C. Taylor, et al. Cold Spring Harb Perspect Biol. 2011 May;3(5):a004440. PMC3101847, F1
Text mining of the figure suggests these Homo sapiens genes: TSC2, TSC1, RHEB

Caption: Pathways that regulate aging. The insulin-signaling pathway and dietary restriction pathway induce longevity through mechanisms that are at least partially understood. Reduced mitochondrial function also increases lifespan, but the signaling components are not clear.
